MNXR201353: reaction in the MetaNetX namespace

Reaction: reduced [NADPH--hemoprotein reductase] (MNXM1090405) + 6-deoxotyphasterol (MNXM732428) + O2 (MNXM735438) = oxidized [NADPH--hemoprotein reductase] (MNXM1090406) + 6alpha-hydroxytyphasterol (MNXM147865) + H2O (WATER)
Not balanced or not checked.
Compounds:
- reduced [NADPH--hemoprotein reductase] (MNXM1090405; rheaG:11964)
- 6-deoxotyphasterol (MNXM732428; chebi:20717), C28H50O3, charge 0, SMILES CC(C)[C@H](C)[C@@H](O)[C@H](O)[C@@H](C)[C@H]1CC[C@H]2[C@@H]3CC[C@H]4C[C@H](O)CC[C@]4(C)[C@H]3CC[C@]12C
- O2 (MNXM735438; chebi:15379), O2, charge 0, SMILES O=O
- oxidized [NADPH--hemoprotein reductase] (MNXM1090406; rheaG:11965)
- 6alpha-hydroxytyphasterol (MNXM147865; chebi:188495), C28H50O4, charge 0, SMILES CC(C)[C@H](C)[C@@H](O)[C@H](O)[C@@H](C)[C@H]1CC[C@H]2[C@@H]3C[C@H](O)[C@H]4C[C@H](O)CC[C@]4(C)[C@H]3CC[C@]12C
- H2O (WATER; mnx:WATER), H2O, charge 0, SMILES [H]O[H]

The same reaction in each source database:
- Rhea 69939: 6-deoxotyphasterol + reduced [NADPH--hemoprotein reductase] + O2 = 6alpha-hydroxytyphasterol + oxidized [NADPH--hemoprotein reductase] + H2O + H(+)
